Relations of Homo sapiens CCER2 in Comparative Toxicogenomics Database, through Pathway Commons

CCER2 is affected by benzo[a]pyrene [PMID 32234424]; butanal [PMID 26079696]; cisplatin [PMID 27392435].